Ortholog: all-trans-retinol dehydrogenase (NAD+)
KEGG ortholog K15734
Symbol: SDR16C5
EC: 1.1.1.105

## Reactions catalysed
  Retinol + NAD+ <=> Retinal + NADH + H+ (R02124)

## Pathways
  Retinol metabolism (map00830)
  Metabolic pathways (map01100)
  Biosynthesis of cofactors (map01240)

## Functional classification
  Enzymes > 1. Oxidoreductases > 1.1  Acting on the CH-OH group of donors > 1.1.1  With NAD+ or NADP+ as acceptor > 1.1.1.105  all-trans-retinol dehydrogenase (NAD+)

## Genes in model organisms
  Homo sapiens (human): SDR16C5
  Mus musculus (house mouse): Sdr16c5
  Drosophila melanogaster (fruit fly): firl, CG15629, Ldsdh1, CG9265
  Caenorhabditis elegans (nematode): dhs-3, dhs-19
  Rattus norvegicus (rat): Sdr16c5
  Danio rerio (zebrafish): sdr16c5a, sdr16c5b, si:dkey-221h15.4

## Cross-references
  GO: 0004745

## References
  Matsuzaka Y et al. Identification of the hRDH-E2 gene, a novel member of the SDR family, and its increased expression in psoriatic lesion. Biochem Biophys Res Commun 297:1171-80 (2002) doi:10.1016/S0006-291X(02)02344-6
  Lee SA et al. Biochemical characterization of human epidermal retinol dehydrogenase 2. Chem Biol Interact 178:182-7 (2009) doi:10.1016/j.cbi.2008.09.019
